MNXR161101: Phospholipid: diacylglycerol acyltransferase (20:5(5Z,8Z,11Z,14Z,17Z)/20:5(5Z,8Z,11Z,14Z,17Z)/22:6(4Z,7Z,10Z,13Z,16Z,19Z))

Reaction: 1,2-Diacyl-sn-glycerol(20:5(5Z,8Z,11Z,14Z,17Z)/20:5(5Z,8Z,11Z,14Z,17Z)) (MNXM1091561) + Phosphatidylcholine(16:0/22:6(4Z,7Z,10Z,13Z,16Z,19Z)) (MNXM1093731) = 1-16:0-2-lysophosphatidylcholine (MNXM1091649) + Triacylglycerol (20:5(5Z,8Z,11Z,14Z,17Z)/20:5(5Z,8Z,11Z,14Z,17Z)/22:6(4Z,7Z,10Z,13Z,16Z,19Z)) (MNXM1094233)
Not balanced or not checked.
Compounds:
- 1,2-Diacyl-sn-glycerol(20:5(5Z,8Z,11Z,14Z,17Z)/20:5(5Z,8Z,11Z,14Z,17Z)) (MNXM1091561; biggM:12dgr205n3)
- Phosphatidylcholine(16:0/22:6(4Z,7Z,10Z,13Z,16Z,19Z)) (MNXM1093731; biggM:pc160226n3)
- 1-16:0-2-lysophosphatidylcholine (MNXM1091649; biggM:1agpc160)
- Triacylglycerol (20:5(5Z,8Z,11Z,14Z,17Z)/20:5(5Z,8Z,11Z,14Z,17Z)/22:6(4Z,7Z,10Z,13Z,16Z,19Z)) (MNXM1094233; biggM:tag205n3205n3226n3)

The same reaction in each source database:
- BiGG PLDAGAT_EPA_EPA_DHA_PC_2_c (Phospholipid: diacylglycerol acyltransferase (20:5(5Z,8Z,11Z,14Z,17Z)/20:5(5Z,8Z,11Z,14Z,17Z)/22:6(4Z,7Z,10Z,13Z,16Z,19Z))): 1-16:0-2-lysophosphatidylcholine + Triacylglycerol (20:5(5Z,8Z,11Z,14Z,17Z)/20:5(5Z,8Z,11Z,14Z,17Z)/22:6(4Z,7Z,10Z,13Z,16Z,19Z)) = 1,2-Diacyl-sn-glycerol(20:5(5Z,8Z,11Z,14Z,17Z)/20:5(5Z,8Z,11Z,14Z,17Z)) + Phosphatidylcholine(16:0/22:6(4Z,7Z,10Z,13Z,16Z,19Z))
